L-valine biosynthesis in Campylobacter jejuni subsp. jejuni serotype O:6 (strain 81116 / NCTC 11828)

Class: Amino-acid biosynthesis

Sub-pathway: L-valine from pyruvate
Step 2 of 4: Ketol-acid reductoisomerase (NADP(+)), gene ilvC (C8J_0591), UniProt A8FL53, EC 1.1.1.86
  (2R)-2,3-dihydroxy-3-methylbutanoate + NADP(+) = (2S)-2-acetolactate + NADPH + H(+) [RHEA:22068]
  (2R,3R)-2,3-dihydroxy-3-methylpentanoate + NADP(+) = (S)-2-ethyl-2-hydroxy-3-oxobutanoate + NADPH + H(+) [RHEA:13493]
  Cofactors: Mg(2+)
  Function: Involved in the biosynthesis of branched-chain amino acids (BCAA). Catalyzes an alkyl-migration followed by a ketol-acid reduction of (S)-2-acetolactate (S2AL) to yield (R)-2,3-dihydroxy-isovalerate. In the isomerase reaction, S2AL is rearranged via a Mg-dependent methyl migration to produce 3-hydroxy-3-methyl-2-ketobutyrate (HMKB). In the reductase reaction, this 2-ketoacid undergoes a metal-dependent reduction by NADPH to yield (R)-2,3-dihydroxy-isovalerate.
  Evidence for the pathway: by sequence model
Step 3 of 4: Dihydroxy-acid dehydratase, gene ilvD (C8J_0012), UniProt A8FJH6, EC 4.2.1.9
  (2R)-2,3-dihydroxy-3-methylbutanoate => 3-methyl-2-oxobutanoate + H2O [RHEA:24809]
  (2R,3R)-2,3-dihydroxy-3-methylpentanoate => (S)-3-methyl-2-oxopentanoate + H2O [RHEA:27694]
  Cofactors: [2Fe-2S] cluster, Mg(2+)
  Function: Functions in the biosynthesis of branched-chain amino acids. Catalyzes the dehydration of (2R,3R)-2,3-dihydroxy-3-methylpentanoate (2,3-dihydroxy-3-methylvalerate) into 2-oxo-3-methylpentanoate (2-oxo-3-methylvalerate) and of (2R)-2,3-dihydroxy-3-methylbutanoate (2,3-dihydroxyisovalerate) into 2-oxo-3-methylbutanoate (2-oxoisovalerate), the penultimate precursor to L-isoleucine and L-valine, respectively.
  Evidence for the pathway: by sequence model
